# TGFBR1+TGFBR2
Organism: Homo sapiens
Identifier: complex of P36897_P37173

Regulation collected from pathway and interaction resources:
1. TGFB1 (Transforming growth factor beta-1 proprotein) activates TGFBR1+TGFBR2 [CellChatDB, CellPhoneDB, ICELLNET, KEGG-MEDICUS; PMID 1333888, 7693660, 8242743]
2. TGFB2 (Transforming growth factor beta-2 proprotein) activates TGFBR1+TGFBR2 [CellChatDB, CellPhoneDB, ICELLNET, KEGG-MEDICUS; PMID 7693660]
3. TGFB3 (Transforming growth factor beta-3 proprotein) activates TGFBR1+TGFBR2 [CellChatDB, CellPhoneDB, ICELLNET, KEGG-MEDICUS; PMID 7693660]
4. Signalling regulators without a cited paper, each inhibits TGFBR1+TGFBR2: BAMBI [CellChatDB-cofactors]

Intercellular roles and location: adhesion, cell adhesion, cell surface, extracellular, plasma membrane, plasma membrane transmembrane, receptor, transmembrane